Aspartic acid (USP/INN)
KEGG drug D00013
Also called: L-Aspartic acid (JP19)

Properties:
  Formula: C4H7NO4
  Exact mass: 133.0375
  Mol weight: 133.10

Efficacy:
  Supplement (amino acid)

Classification:
  Risk category of Japanese OTC drugs > Third-class OTC drugs > Inorganic and organic chemicals > L-Aspartic acid
  Drugs listed in the Japanese Pharmacopoeia > Chemicals

Comment:
  Same as: C00049

Cross-references:
  CAS: 56-84-8
  PubChem: 7847081
  ChEBI: 17053
  PDB-CCD: ASP[PDBj] IAS[PDBj]
  LigandBox: D00013
  J-GLOBAL: J9.169C
